# PPARG, peroxisome proliferator-activated receptor gamma (Macaca mulatta)

Lipid-related gene in the LIPID MAPS Proteome Database (LMP014662). Gene ID 574190. UniProt O18924.

Synonyms: PPARGAMMA;
Alternate names: peroxisome proliferator-activated receptor gamma; PPAR-gamma; nuclear receptor subfamily 1 group C member 3; peroxisome proliferator-activated receptor gamma 1-a; peroxisome proliferator-activated receptor gamma 1-b;
Map Location: chromosome:2
Enzyme Regulation: PDPK1 activates its transcriptional activity independently of its kinase activity.
Function: Nuclear receptor that binds peroxisome proliferators such as hypolipidemic drugs and fatty acids. Once activated by a ligand, the nuclear receptor binds to DNA specific PPAR response elements (PPRE) and modulates the transcription of its target genes, such as acyl-CoA oxidase. It therefore controls the peroxisomal beta-oxidation pathway of fatty acids. Key regulator of adipocyte differentiation and glucose homeostasis. ARF6 acts as a key regulator of the tissue-specific adipocyte P2 (aP2) enhancer. Acts as a critical regulator of gut homeostasis by suppressing NF-kappa-B-mediated proinflammatory responses (By similarity).
Ptm: O-GlcNAcylation at Thr-84 reduces transcriptional activity in adipocytes.
Ptm: Phosphorylated at basal conditions and dephosphorylated when treated with the ligand. May be dephosphorylated by PPP5C. The phosphorylated form may be inactive and dephosphorylation induces adipogenic activity (By similarity).
Similarity: Belongs to the nuclear hormone receptor family. NR1 subfamily.
Similarity: Contains 1 nuclear receptor DNA-binding domain.
Subcellular Location: Nucleus {ECO:0000255 PROSITE- ProRule:PRU00407}. Cytoplasm Note=Redistributed from the nucleus to the cytosol through a MAP2K1/MEK1-dependent manner. CCRN4L/NOC enhances its nuclear translocation (By similarity).
Subunit: Heterodimer with other nuclear receptors, such as RXRA. The heterodimer with the retinoic acid receptor RXRA is called adipocyte-specific transcription factor ARF6. Interacts with NCOA6 coactivator, leading to a strong increase in transcription of target genes. Interacts with coactivator PPARBP, leading to a mild increase in transcription of target genes. Interacts with NOCA7 in a ligand-inducible manner. Interacts with NCOA1 and NCOA2 LXXLL motifs. Interacts with ASXL1, ASXL2, DNTTIP2, FAM120B, MAP2K1/MEK1, NR0B2, PDPK1, PRDM16, PRMT2 and TGFB1I1. Interacts (when activated by agonist) with PPP5C. Interacts with HELZ2 and THRAP3; the interaction stimulates the transcriptional activity of PPARG. Interacts with PER2, the interaction is ligand dependent and blocks PPARG recruitment to target promoters. Interacts with CCRN4L/NOC. Interacts with FOXO1 (acetylated form) (By similarity).
Tissue Specificity: Highest expression in adipose tissue. Lower in liver, heart, kidney, stomach, duodenum and colon.
KEGG pathways: AMPK signaling pathway; Huntington's disease; Osteoclast differentiation; Pathways in cancer; PPAR signaling pathway; Thyroid cancer; Transcriptional misregulation in cancer
GO function: chromatin binding (ISS); DNA binding (ISS); drug binding (IEA); ligand-activated sequence-specific DNA binding RNA polymerase II transcription factor activity (IEA); ligand-dependent nuclear receptor transcription coactivator activity (ISS); RNA polymerase II regulatory region DNA binding (IEA); RNA polymerase II transcription regulatory region sequence-specific DNA binding transcription factor activity involved in positive regulation of transcription (IEA); sequence-specific DNA binding (IEA); sequence-specific DNA binding transcription factor activity (ISS); steroid hormone receptor activity (IEA); transcription regulatory region DNA binding (ISS); zinc ion binding (IEA)
GO process: activation of cysteine-type endopeptidase activity involved in apoptotic process (IEA); brown fat cell differentiation (IEA); cell fate commitment (IEA); cell maturation (IEA); cellular response to insulin stimulus (IEA); cellular response to lithium ion (IEA); epithelial cell differentiation (IEA); glucose homeostasis (IEA); lipoprotein transport (IEA); long-chain fatty acid transport (IEA); low-density lipoprotein particle receptor biosynthetic process (IEA); monocyte differentiation (IEA); negative regulation of cholesterol storage (IEA); negative regulation of interferon-gamma-mediated signaling pathway (IEA); negative regulation of receptor biosynthetic process (IEA); negative regulation of sequestering of triglyceride (IEA); negative regulation of smooth muscle cell proliferation (IEA); negative regulation of transcription from RNA polymerase II promoter (IEA); peroxisome proliferator activated receptor signaling pathway (IEA); placenta development (IEA); positive regulation of fat cell differentiation (ISS); positive regulation of sequence-specific DNA binding transcription factor activity (IEA); positive regulation of transcription, DNA-templated (ISS); positive regulation of transcription from RNA polymerase II promoter (ISS); regulation of blood pressure (IEA); regulation of transcription involved in cell fate commitment (ISS); response to low-density lipoprotein particle (IEA); response to retinoic acid (ISS); white fat cell differentiation (ISS)
GO component: cytosol (IEA); nucleus (IEA)
Domains: Nuclear hormone receptor, ligand-binding; Nuclear hormone receptor, ligand-binding, core; Peroxisome proliferator-activated receptor; Peroxisome proliferator-activated receptor gamma, N-terminal; Peroxisome proliferator-activated receptor, gamma; Steroid hormone receptor; Zinc finger, NHR/GATA-type; Zinc finger, nuclear hormone receptor-type